Cd226 (MGI:MGI:3039602)
Organism: Mus musculus
Type: Gene Ontology causal activity model

Annotated activities:
- Cd226 acts causally upstream of or within positive regulation of natural killer cell cytokine production [mutant phenotype: PMID 24658051]
- Cd226 acts causally upstream of or within cytokine production [direct assay: PMID 15752754]
- Cd226 acts causally upstream of or within positive regulation of type II interferon production (occurs in natural killer cell) [mutant phenotype: PMID 24658051]
- Cd226 has protein binding; input Pvr [physical interaction: PMID 15752754]
- Cd226 has protein binding; input Nectin2 [physical interaction: PMID 15752754]
Other statements:
- Cd226 (located in external side of plasma membrane (part of natural killer cell)) [direct assay: PMID 19648922]